MNXR194655: reaction in the MetaNetX namespace

Reaction: hexadecanoate + H(+) + 2-hexadecanoyl-sn-glycero-3-phospho-(1D-myo-inositol) = 1,2-dihexadecanoyl-sn-glycero-3-phospho-(1D-myo-inositol) + H2O
Mass and charge balanced.

The same reaction in each source database:
- Rhea 66708: 1,2-dihexadecanoyl-sn-glycero-3-phospho-(1D-myo-inositol) + H2O = 2-hexadecanoyl-sn-glycero-3-phospho-(1D-myo-inositol) + hexadecanoate + H(+)
